Pathway: spermidine biosynthesis
Organism: Desulforudis audaxviator (strain MP104C)

Class: Amine and polyamine biosynthesis

Sub-pathway: spermidine from putrescine
Step 1 of 1: Polyamine aminopropyltransferase, gene speE (Daud_1979), UniProt B1I5Z0, EC 2.5.1.16
  S-adenosyl 3-(methylsulfanyl)propylamine + putrescine = S-methyl-5'-thioadenosine + spermidine + H(+) [RHEA:12721]
  Location: Cytoplasm
  Evidence for the pathway: by sequence model
